Text mining of the figure suggests these Homo sapiens genes: NFKB1, CD47, BRD4

Caption: The TNF pathway activates the translocation to the nucleus of NFKB1. Upstream unknown factors, bind to closed DNA, making SE constituents accessible to NFKB1 binding, which in turn activate SEs and recruit BRD4 to these SEs promoting the interaction between the distal SE(s) and the promoter of the gene to initiate transcription. Dotted lines indicate indirect interactions while solid lines indicate direct interactions.
Paper: A CD47-associated super-enhancer links pro-inflammatory signalling to CD47 upregulation in breast cancer. Paola A. Betancur, et al. Nat Commun. 2017;8:14802. PMC5382276, F7
Pathway figure: A CD47-associated super-enhancer links pro-inflammatory signalling to CD47 upregulation in breast cancer
